Organism: Homo sapiens

Regulation collected from pathway and interaction resources:
- GAK (Cyclin-G-associated kinase) acts on [this gene product] [HPRD, PhosphoPoint, SPIKE; PMID 10887964, 12010461, 16189514]
- AAK1 (AP2-associated protein kinase 1) activates [this gene product] [HPRD, PhosphoSite, SIGNOR, iPTMnet, phosphoELM; PMID 11877461]
- AR (Androgen receptor) regulates transcription of [this gene product] [HTRIdb; PMID 20610535]
- Phosphorylation at Thr144 by AAK1 [HPRD, PhosphoSite, SIGNOR, phosphoELM; PMID 11877461]
- Binding partners, no direction known: AP1M2 [HPRD, SPIKE; PMID 10535737, 11157985, 16189514]; AP2B1 [HINT, HPRD, IntAct, SPIKE; PMID 33961781, 9341158, 16189514, 9420248]; DVL2 [HPRD, SPIKE; PMID 16189514, 16713569]; FXR2 [HPRD, HuRI, IntAct, SPIKE; PMID 16189514, 25416956, 32296183, 16713569]; HNRNPC [HPRD, SPIKE; PMID 16189514]; HOOK2 [HINT, HuRI; PMID 32073997]; KRT40 [HuRI, IntAct; PMID 25416956, 32296183]; KRTAP10-7 [HuRI, IntAct; PMID 25416956, 32296183]; LAMP1 [HPRD, SPIKE; PMID 7569928, 16189514]; LDOC1 [HPRD, HuRI, IntAct, SPIKE; PMID 16189514, 19060904, 32296183]; MEA1 [HINT, HuRI, IntAct; PMID 33961781, 32296183]; MTF1 [HPRD, IntAct, SPIKE; PMID 16189514, 19060904]; RNF19B [HINT, HuRI, IntAct; PMID 33961781, 32296183]; RUNDC3A [HPRD, HuRI, IntAct, SPIKE; PMID 16189514, 25416956]; TGOLN2 [HINT, HPRD, Lit-BM-17, SPIKE; PMID 10814565, 15254094, 33961781, 7569928, 26186194, 16189514]; TIFA [HPRD, HuRI, IntAct, SPIKE; PMID 16189514, 25416956, 32296183]; VAMP4 [HINT, HPRD, SPIKE; PMID 11598115, 14608369, 16189514]; ZBTB14 [HuRI, IntAct; PMID 25416956, 32296183]; ZBTB43 [HuRI, IntAct; PMID 25416956, 32296183]; ZBTB8A [HuRI, IntAct, SPIKE; PMID 16189514, 25416956, 32296183]

Intercellular roles and location: intracellular

Target: AP1M1
Identifier: Q9BXS5
Protein name: AP-1 complex subunit mu-1